Caption: Different mechanisms for therapeutic efficacy of PARPi in cancers. (A) BER/HRR model: this model focuses on the role of PARP-1, the principal target of PARPi, in BER that removes abasic sites and SSB created constantly in the mammalian genome by endogenous oxidants (steps 1A). During BER, the binding of PARP-1 to SSB leads to stimulation of its catalytic activity of forming polymers of ADP-ribose (PAR) from its substrate NAD+. The PAR and PARP-1 interact with and recruit the key BER scaffold protein XRCC1, whereas PAR-modified PARP-1 loses its affinity to bind to SSB and vacates the site for BER to continue. When PARPi suppress the role of PARP-1 in BER (step 2), the unrepaired SSB would accumulate and collapse the DNA replication fork to form potentially lethal DSB (step 3). The normal cells would survive by repairing these DSB by HRR (step 4), but the HRR-deficient BRCA-mutants would die due to unrepaired DSB (step 5) or possibly due to excessive reliance on the error-prone NHEJ repair pathway to remove DSB (step 6). This BER/HRR nexus also explains the effectiveness of combination therapy of PARPi with drugs that cause DNA damage that is repaired by BER (step 1B). Since PARP-2 is also known to play a role in BER, and since current PARPi are also known to inhibit PARP-2, the effect of PARPi may also be mediated by targeting of the functions of PARP-2 in BER, as shown on the target board along with PARP-1. In addition, the inhibitory effect of PARPi on other PARPs could also influence therapeutic efficacy of PARPi (see target board), although their contribution to BER/HRR mediated therapeutic effect of PARPi is not yet fully assessed. (B) Other targets of PARPi that can confer therapeutic benefits of PARPi: PARPi could also be effective anticancer agents by targeting the role of PARP-1 in other DNA repair pathways, such as NER; or other cellular pathways, such as control over cell cycle, tumor angiogenesis, transcription, epithelial-mesenchymal transition (EMT), stress survival response, vasodilation, or tumor-promoting secretome.
Paper: PARP Inhibitors in Cancer Therapy: Magic Bullets but Moving Targets. Girish M. Shah, et al. Front Oncol. 2013;3:279. PMC3827545, Figure 1
Pathway figure: Different mechanisms for therapeutic efficacy of PARPi in cancers
